succinate to cytochrome bd oxidase electron transfer

Source: MetaCyc pathway diagram

Processes:
1. 4 H+ + 2 UQH2 [plasma membrane] + O2 => 4 H+ [outer membrane-bounded periplasmic space] + 2 H2O + 2 UQ [plasma membrane]
   catalysed by: cytochrome bd-I ubiquinol oxidase (CydB, CydX, CydA) (needs or is activated by a phospholipid [plasma membrane], heme d [plasma membrane], ferroheme b [plasma membrane]) (inhibited by hydroxylamine [plasma membrane], piericidin A [plasma membrane], a gramicidin [plasma membrane], azide [plasma membrane], hydroxyquinoline N oxide [plasma membrane], potassium cyanide [plasma membrane]); CbdAB (AppC, AppB)
2. UQ + succinate => UQH2 + fumarate
   catalysed by: SQR (succinate dehydrogenase [ubiquinone] iron-sulfur subunit, CybS, succinate dehydrogenase [ubiquinone] flavoprotein subunit, QPS1); succinate dehydrogenase (inhibited by glyoxylate, maleate, hydrogencarbonate, acetoacetate, malonate, oxaloacetate, glycolate, formate, methylsuccinate, chlorosuccinate); SDH (succinate dehydrogenase flavoprotein, succinate dehydrogenase cytochrome b, succinate dehydrogenase membrane anchor subunit, succinate dehydrogenase iron-sulfur protein subunit); succinate dehydrogenase complex (complex II subunit 2, complex II subunit 4, complex II subunit 1, complex II subunit 3, complex II subunit 6, complex II subunit 7, complex II subunit 8, complex II subunit 5) (needs or is activated by ATP [mitochondrial membrane part], UQH2 [mitochondrial membrane part]) (inhibited by oxaloacetate [mitochondrial membrane part], thenoyl trifluoro acetone [mitochondrial membrane part]); SQR (SdhA, SdhC, SdhD, SdhB) (needs or is activated by FAD, a [2Fe-2S] iron-sulfur cluster, a [4Fe-4S] iron-sulfur cluster, ferroheme b, a [3Fe-4S] iron-sulfur cluster) (inhibited by carboxin, pentachlorophenol, menaquinone-1, a 2-alkyl-dinitrophenol derivative, malonate)

Identifier: PWY0-1353
